EC 3.4.24.73: jararhagin (BRENDA)
Reaction: Hydrolysis of -His10-/-Leu-, -Ala14-/-Leu-, -Tyr16-/-Leu-and -Phe24-/-Phe- bonds in insulin B chain
Class: Hydrolases > Acting on peptide bonds (peptidases) > Metalloendopeptidases
Synonyms: More, HF2-proteinase, JF1, snake venom metalloproteinase-disintegrin, JG, PIII snake venom metalloproteinase, SVMP, PIII SVMP, jararhagin-c, snake venom metalloproteinase, hemorrhagic svMP, rCDJARA, soluble haemorrhagic snake venom metalloproteinase, HF2, haemolytic factor-2, jararafibrase 1, PIII snake venom metalloprotease, jararhagin, Jar, Jar-C

Protein:
- Bothrops jararaca [Mandelbaum 1976, Assakura 1986, Sugiki 1995, Maruyama 1992, Kamiguti 1994, Gallagher 2005, Schattner 2005, Garcia 2004, Laing 2004, Costa 2004, Clissa 2006, Pereira 2006, Escalante 2006, Pinto 2007, Serrano 2007, Serrano 2006, Francisco 2006, Baldo 2008, Lambert 2008, Costa 2008, Tanjoni 2010, Baldo 2015]
- pit viper; Bothrops jararaca [Paine 1992, Tanjoni 2005, Laing 2005]
- snake; Bothrops jararaca [Souza 2001, Zigrino 2002]
- P30431; Bothrops jararaca [Moura-da-Silva 2008, Baldo 2010, Klein 2011, Ferreira 2018]

Reaction and mechanism:
- Hydrolysis of -His10-/-Leu-, -Ala14-/-Leu-, -Tyr16-/-Leu-and -Phe24-/-Phe- bonds in insulin B chain (degradation of alpha- and beta-chains of fibrin and fibrinogen with very little degradation of the gamma-chains); Bothrops jararaca [Pereira 2006]

Natural substrates and products:
- jararhagin blocks type I collagen-induced platelet aggregation by binding to the alpha2beta1 integrin and inhibiting collagen-mediated intracellular signaling events, in contrast to observation in platelets enzyme binding to the integrin receptor alpha2beta1 in fibroblasts produces collagen-like cell signaling events such as up-regulation of matrix metalloproteinase-1 and membrane-type matrix metalloproteinase-1, in fibroblasts enzyme functions as a collagen-mimetic substrate that binds to and activates integrins; Bothrops jararaca [Zigrino 2002]
- jararhagin toxin binding to collagen appears to be sufficient to inhibit collagen-induced platelet aggregation in the human host; Bothrops jararaca [Tanjoni 2010]
- low doses of the toxin jararhagin induce interstitial edema and increase the metabolic rate and red blood cells in Swiss mice, histology of lungs and kidney, overview, at high doses it causes hemorrhage, inflammation, necrosis and edema; Bothrops jararaca [Francisco 2006]
- main hemorrhagic metalloproteinase in Bothrops jararaca venom; Bothrops jararaca [Sugiki 1995]
- the enzyme is a P-III snake venom metalloproteinase and a potent hemorrhagin; Bothrops jararaca [Pinto 2007]
- the enzyme is a P-III snake venom metalloproteinase and a potent hemorrhagin, it causes capillary vessel basement membrane damage in vitro and in vivo, degradation of extracellular matrix components in skeletal muscle cells and endothelial cells, overview; Bothrops jararaca [Escalante 2006]
- the enzyme is a P-III snake venom metalloproteinase and a potent hemorrhagin, it induces strong pro-inflammatory response increasing the number of rolling leukocytes within capillary vessels, jararhagin induces apoptosis and release of angiostatin-like peptides in human endothelial cells, overview; Bothrops jararaca [Baldo 2008]
- the enzyme is a hemorrhagic P-III snake venom metalloproteinase; Bothrops jararaca [Serrano 2006]
- the enzyme is a hemorrhagic P-III snake venom metalloproteinase, collagen binding is a key factor for the hemorrhagic activity of snake venom metalloproteinases, the multidomain enzyme binds to collagen via disintegrin-like and cysteine-rich domains allocate motifs that enable catalytic degradation of extracellular matrix components leading to disruption of capillary vessels; Bothrops jararaca [Moura-da-Silva 2008]
- collagen XII + H2O -> ?; Bothrops jararaca [Serrano 2007, Serrano 2006]
- collagen XIV + H2O -> ?; Bothrops jararaca [Serrano 2007, Serrano 2006]
- Fibrinogen + H2O -> ?; Bothrops jararaca [Moura-da-Silva 2008, Baldo 2008]
- Laminin + H2O -> ? (degradation); Bothrops jararaca [Escalante 2006]
- matrilin 1 + H2O -> ?; Bothrops jararaca [Serrano 2007, Serrano 2006]
- matrilin 3 + H2O -> ?; Bothrops jararaca [Serrano 2007, Serrano 2006]
- matrilin 4 + H2O -> ?; Bothrops jararaca [Serrano 2007, Serrano 2006]
- Nidogen + H2O -> ? (degradation, preferred substrate); Bothrops jararaca [Escalante 2006]
- Type I collagen + H2O -> ?; Bothrops jararaca [Moura-da-Silva 2008]
- Type IV collagen + H2O -> ? (degradation); Bothrops jararaca [Escalante 2006]
- von Willebrand factor + H2O -> ?; Bothrops jararaca [Pinto 2007, Moura-da-Silva 2008, Baldo 2008]
- von Willebrand factor + H2O -> ? (Von Willebrand factor A1 domain interacts with the enzyme's cysteine-rich domain, which promotes site-specific proteolysis, jararhagin cleaves the substrate at sites adjacent to the A1 domain); Bothrops jararaca [Serrano 2006]
- von Willebrand factor + H2O -> ? (binding between jararhagin cysteine-rich domain and Von Willebrand factor A1 domain leads to inhibition of Von Willebrand factor platelet aggregation activity, overview); Bothrops jararaca [Serrano 2007]

Substrates and products:
- different regions of the class P-III snake venom metalloproteinase jararhagin are involved in binding to alpha2beta1 integrin, a collagen receptor, and collagen from host K-562 cells, analysis using monoclonal antibodies and recombinant jararhagin fragments, jararhagin binding to collagen and alpha2beta1 integrin occurs by two independent motifs located on disintegrin-like and cysteine-rich domains, respectively, detailed overview; Bothrops jararaca [Tanjoni 2010]
- in vitro induces strongly fibrinolytic activity in plasma of guinea pig, horse, dog, rabbit and human (not in plasma of rat, mouse, hamster, goat, sheep, pig or bovine), it increases tissue-type plasminogen activator activity by dissociation of a complex of this activator with type 1 plasminogen activator inhibitor and inactivation of alpha2-plasmin inhibitor; Bothrops jararaca [Sugiki 1995]
- possesses proteolytic and hemorrhagic activity; Bothrops jararaca [Mandelbaum 1976, Assakura 1986, Paine 1992, Sugiki 1995]
- the enzyme inhibits collagen-induced platelet aggregation with an IC50 value of 300 nM; Bothrops jararaca [Moura-da-Silva 2008]
- the enzyme's disintegrin-like/cysteine-rich domains target it to to key extracellular matrix proteins or cell surface proteins, overview; Bothrops jararaca [Serrano 2006]
- the snake venom hemorrhagic metalloproteinase causes capillary vessel basement membrane damage in vitro and in vivo, overview; Bothrops jararaca [Escalante 2006]
- Abz-LVEALYQ-EDDnp + H2O -> ?; Bothrops jararaca [Garcia 2004]
- alpha2 subunit I domain of the platelet surface alpha2beta1 integrin + H2O -> ?; Bothrops jararaca [Laing 2005]
- alpha2-Plasmin inhibitor + H2O -> Inactivated alpha2-plasmin inhibitor; Bothrops jararaca [Sugiki 1995]
- azocasein + H2O -> ?; Bothrops jararaca [Escalante 2006]
- casein + H2O -> ?; Bothrops jararaca [Laing 2004]
- casein + H2O -> hydrolyzed casein; Bothrops jararaca [Assakura 1986]
- collagen XII + H2O -> ? (bovine substrate, the substrate contains Von Willebrand factor A1 domains, which interacts with the enzyme's cysteine-rich domain promoting site-specific proteolysis, jararhagin cleaves the substrate at or near the A1 domains, cleavage pattern, overview); Bothrops jararaca [Serrano 2006]
- collagen XII + H2O -> ? (the substrate contains Von Willebrand factor A1 domains, which interacts with the enzyme's cysteine-rich domain promoting site-specific proteolysis); Bothrops jararaca [Serrano 2007]
- collagen XIV + H2O -> ? (bovine substrate, a fibril-associated collagen with interrupted triple helices, the substrate contains Von Willebrand factor A1 domains, which interacts with the enzyme's cysteine-rich domain promoting site-specific proteolysis, jararhagin cleaves the substrate at or near the A1 domains, cleavage pattern, overview); Bothrops jararaca [Serrano 2006]
- collagen XIV + H2O -> ? (the substrate contains Von Willebrand factor A1 domains, which interacts with the enzyme's cysteine-rich domain promoting site-specific proteolysis); Bothrops jararaca [Serrano 2007]
- F-actin + H2O -> G-actin + ?; Bothrops jararaca [Tanjoni 2005]
- Fibrin + H2O -> ?; Bothrops jararaca [Garcia 2004]
- Fibrinogen + H2O -> ?; Bothrops jararaca [Garcia 2004, Laing 2004, Laing 2005]
- Fibrinogen + H2O -> ? (bovine substrate); Bothrops jararaca [Moura-da-Silva 2008, Baldo 2008]
- Fibronectin + H2O -> ?; Bothrops jararaca [Garcia 2004, Costa 2004]
- focal adhesion kinase + H2O -> ?; Bothrops jararaca [Tanjoni 2005]
- FVNQHLCGSHLVEALYVCGERGFFYTPKA + H2O -> FVNQHLCGSH + Lys-Val-Glu-Ala + Lys + YVCGERGF + FYTPKA; Bothrops jararaca [Laing 2004]
- Gelatin + H2O -> ?; Bothrops jararaca [Laing 2004]
- Laminin + H2O -> ?; Bothrops jararaca [Costa 2004]
- Laminin + H2O -> ? (degradation of alpha1, beta1, and gamma1 chains); Bothrops jararaca [Escalante 2006]
- matrilin 1 + H2O -> ? (bovine substrate, the substrate contains Von Willebrand factor A1 domains, which interacts with the enzyme's cysteine-rich domain promoting site-specific proteolysis, jararhagin cleaves the substrate at or near the A1 domains); Bothrops jararaca [Serrano 2006]
- matrilin 1 + H2O -> ? (the substrate contains Von Willebrand factor A1 domains, which interacts with the enzyme's cysteine-rich domain promoting site-specific proteolysis); Bothrops jararaca [Serrano 2007]
- matrilin 3 + H2O -> ? (the substrate contains Von Willebrand factor A1 domains, which interacts with the enzyme's cysteine-rich domain promoting site-specific proteolysis); Bothrops jararaca [Serrano 2007]
- matrilin 3 + H2O -> ? (the substrate contains Von Willebrand factor A1 domains, which interacts with the enzyme's cysteine-rich domain promoting site-specific proteolysis, jararhagin cleaves the substrate at or near the A1 domains, cleavage pattern, overview); Bothrops jararaca [Serrano 2006]
- matrilin 4 + H2O -> ? (the substrate contains Von Willebrand factor A1 domains, which interacts with the enzyme's cysteine-rich domain promoting site-specific proteolysis); Bothrops jararaca [Serrano 2007]
- matrilin 4 + H2O -> ? (the substrate contains Von Willebrand factor A1 domains, which interacts with the enzyme's cysteine-rich domain promoting site-specific proteolysis, jararhagin cleaves the substrate at or near the A1 domains); Bothrops jararaca [Serrano 2006]
- Oxidized insulin B-chain + H2O -> Hydrolyzed oxidized insulin B-chain (cleavage at 4 peptide bonds); Bothrops jararaca [Mandelbaum 1976]
- platelet collagen receptor integrin alpha2beta1 + H2O -> ?; Bothrops jararaca [Laing 2004]
- Type I collagen + H2O -> ?; Bothrops jararaca [Baldo 2015]
- Type I collagen + H2O -> ? (bovine and chicken substrates, the enzyme binds with high affinity to the intact triple helix collagen structure affecting the collagen suprastructure); Bothrops jararaca [Moura-da-Silva 2008]
- Type IV collagen + H2O -> ?; Bothrops jararaca [Laing 2004, Baldo 2010]
- von Willebrand factor + H2O -> ?; Bothrops jararaca [Laing 2004]
- von Willebrand factor + H2O -> ? (Von Willebrand factor A1 domain interacts with the enzyme's cysteine-rich domain, which promotes site-specific proteolysis, jararhagin cleaves the substrate at or near the A1 domains); Bothrops jararaca [Serrano 2006]
- von Willebrand factor + H2O -> ? (Von Willebrand factor A1 domain interacts with the enzyme's cysteine-rich domain, which promotes site-specific proteolysis, jararhagin cleaves the substrate at sites adjacent to the A1 domain); Bothrops jararaca [Serrano 2007]
- von Willebrand factor + H2O -> ? (mapping of Von Willebrand factor A domain binding sites on the enzyme's cysteine-rich domain, binding between jararhagin cysteine-rich domain and Von Willebrand factor A1 domain, protein-protein interactions, molecular modeling, overview); Bothrops jararaca [Pinto 2007]

Metals and ions:
- metalloproteinase; Bothrops jararaca [Francisco 2006]
- the enzyme is a P-III snake venom metalloproteinase; Bothrops jararaca [Escalante 2006, Moura-da-Silva 2008, Baldo 2008]
- Ca2+; Bothrops jararaca [Escalante 2006, Baldo 2008]
- Zinc (zinc binding domain); Bothrops jararaca [Sugiki 1995]
- Zinc (zinc metalloproteinase); Bothrops jararaca [Paine 1992, Sugiki 1995]
- Zn2+ (a Zn2+-dependent proteinase); Bothrops jararaca [Baldo 2010]
- Zn2+ (contains zinc); Bothrops jararaca [Ferreira 2018]

Inhibitors (-):
- no inhibition by alpha2-macroblobulin; Bothrops jararaca [Laing 2005]
- 1,10-phenanthroline; Bothrops jararaca [Laing 2004, Ferreira 2018]
- 1,10-phenanthroline (1 mM); Bothrops jararaca [Clissa 2006]
- 1,10-phenanthroline (10 mM, at 37°C); Bothrops jararaca [Costa 2004]
- Alpha-macroglobulin (no effective inhibition); Bothrops jararaca [Laing 2004]
- alpha2-Macroglobulin; Bothrops jararaca [Kamiguti 1994]
- BJ46a (SVMP inhibitor forming a monovalent complex with jararhagin thus inhibiting its hemorrhagic and catalytic activities); Bothrops jararaca [Laing 2005]
- DM 43 (SVMP inhibitor isolated from the venom of Didelphis marsupialis forming stable complexes with jararhagin thus inhibiting its hemorrhagic, fibrinolytic and proteolytic activities); Bothrops jararaca [Laing 2005]
- DTT; Bothrops jararaca [Laing 2004]
- EDTA; Bothrops jararaca [Laing 2004]
- EDTA (0.5 nM); Bothrops jararaca [Assakura 1986]
- EDTA (1 mM); Bothrops jararaca [Tanjoni 2005]
- metalloproteinase inhibitor POL 647; Bothrops jararaca [Souza 2001]
- PO41 (SVMP inhibitor isolated from the venom of Philander opossum forming stable complexes with jararhagin thus inhibiting its hemorrhagic, fibrinolytic and proteolytic activities); Bothrops jararaca [Laing 2005]

KM:
- kinetic evaluation of the interaction of the enzyme with immobilized Von Willebrand factor A1 domains, overview; Bothrops jararaca [Serrano 2007]
- quantitative analysis of the interaction of enzyme with Von Willebrand factor, VWF, A1 domains, overview; Bothrops jararaca [Serrano 2006]
- quantitative binding analysis of synthetic peptides designed based on the sequence of the cysteine-rich domain of jararhagin to the substrate Von Willebrand factor, overview; Bothrops jararaca [Pinto 2007]
- 0.0051 mM for Abz-LVEALYQ-EDDnp (native jararhagin); Bothrops jararaca [Garcia 2004]
- 0.0078 mM for Abz-LVEALYQ-EDDnp (deglycosylated jararhagin); Bothrops jararaca [Garcia 2004]
- 0.0297 mM for Abz-LVEALYQ-EDDnp (catalytic domain of jararhagin); Bothrops jararaca [Garcia 2004]

kcat:
- 0.0105 s-1 for Abz-LVEALYQ-EDDnp (catalytic domain of jararhagin); Bothrops jararaca [Garcia 2004]
- 0.093 s-1 for Abz-LVEALYQ-EDDnp (native jararhagin); Bothrops jararaca [Garcia 2004]
- 0.14 s-1 for Abz-LVEALYQ-EDDnp (deglycosylated jararhagin); Bothrops jararaca [Garcia 2004]

Specific activity:
- analysis of the inhibitory effect of a short cyclic peptide derived from the snake toxin jararhagin, with specific amino acid sequence Arg-Lys-Lys-His, on the ability of alpha2 domain of integrin to bind triple helical collagen; Bothrops jararaca [Lambert 2008]
- caseinolytic activity; Bothrops jararaca [Assakura 1986]
- jararhagin stimulates spreading, actin dynamics and neurite outgrowth in neuroblastoma cells, accompanied by the translocation of the Rac1 small GTPase to the cell membrane fraction; Bothrops jararaca [Costa 2008]
- 400 µmol/min/mg (purified enzyme); Bothrops jararaca [Escalante 2006]

Function:
- jararhagin toxin binding to collagen appears to be sufficient to inhibit collagen-induced platelet aggregation in the human host; Bothrops jararaca [Tanjoni 2010]
- physiological function (jararhagin 0.03 mg/ml upregulated genes TP53, CDKN1A, CDKN2A, CASP3, CASP5, CASP6, CASP8, and E-CDH in SKMel-28, and genes ITGB6, ITGB7, CASP3, TP53, and CDKN1B in mouse fibroblasts); Bothrops jararaca [Klein 2011]
- physiological function (jararhagin induces strong hemorrhage accompanied by hydrolysis of collagen fibers in the hypodermis and a marked degradation of type IV collagen at the vascular basement membrane. Toxin accumulation near blood vessels leads to enhanced catalysis of basement membrane components, resulting in the strong hemorrhagic activity of jararhagin); Bothrops jararaca [Baldo 2010]

Localisation:
- extracellular; Bothrops jararaca [Escalante 2006, Pinto 2007, Moura-da-Silva 2008, Serrano 2007, Serrano 2006, Francisco 2006, Baldo 2008]
- extracellular (the enzyme is secreted); Bothrops jararaca [Tanjoni 2010]

Source tissue:
- venom; Bothrops jararaca [Mandelbaum 1976, Assakura 1986, Paine 1992, Sugiki 1995, Gallagher 2005, Schattner 2005, Garcia 2004, Laing 2004, Costa 2004, Clissa 2006, Escalante 2006, Pinto 2007, Moura-da-Silva 2008, Serrano 2007, Serrano 2006, Francisco 2006, Baldo 2008, Tanjoni 2010, Baldo 2010, Klein 2011, Ferreira 2018, Baldo 2015]
- venom gland; Bothrops jararaca [Laing 2004]

Subunits:
- three-dimensional structure of jararhagin, structure-function relationship, molecular modeling and dynamics, comparison to berythractivase, overview; Bothrops jararaca [Moura-da-Silva 2008]
- x * 28000, Jar-C, SDS-PAGE; Bothrops jararaca [Ferreira 2018]
- x * 52000, Jar, SDS-PAGE; Bothrops jararaca [Ferreira 2018]
- x * 52000, SDS-PAGE; Bothrops jararaca [Escalante 2006, Klein 2011]
- monomer (1 * 52000, Bothrops jararaca, SDS-PAGE); Bothrops jararaca [Paine 1992, Sugiki 1995]

Molecular weight:
- deduced amino acid sequence compared with those of other toxins of the zinc metalloproteinases and disintegrin family; Bothrops jararaca [Paine 1992]
- 28000 Da (jararhagin-C); Bothrops jararaca [Laing 2005]
- 28000 Da (jararhagin-c, SDS-PAGE); Bothrops jararaca [Clissa 2006]
- 28500 Da (SDS-PAGE, catalytic domain of jararhagin); Bothrops jararaca [Garcia 2004]
- 47000 Da (calculation from amino acid sequence, deduced from mature jararhagin); Bothrops jararaca [Laing 2005]
- 50000 Da (Bothrops jararaca, analytical ultracentrifugation); Bothrops jararaca [Mandelbaum 1976]
- 50000 Da (SDS-PAGE, reducing conditions); Bothrops jararaca [Assakura 1986]
- 52000 Da; Bothrops jararaca [Laing 2004]
- 52000 Da (1 * 52000, Bothrops jararaca, SDS-PAGE); Bothrops jararaca [Paine 1992, Sugiki 1995]
- 52000 Da (SDS-PAGE); Bothrops jararaca [Souza 2001, Costa 2004, Pereira 2006]
- 52000 Da (SDS-PAGE, full-size jararhagin); Bothrops jararaca [Laing 2005]
- 52000 Da (SDS-PAGE, jararhagin); Bothrops jararaca [Garcia 2004]
- 52000 Da (jararhagin, SDS-PAGE); Bothrops jararaca [Clissa 2006]
- 52000 Da (x * 52000, SDS-PAGE); Bothrops jararaca [Escalante 2006, Klein 2011]

pH optimum:
- pI: 4.3; Bothrops jararaca [Assakura 1986]
- 7.3 (assay at); Bothrops jararaca [Moura-da-Silva 2008, Baldo 2008]
- 7.4 (assay at); Bothrops jararaca [Escalante 2006]

pH range:
- 6-9; Bothrops jararaca [Laing 2004]

Temperature optimum:
- 37 °C (assay at); Bothrops jararaca [Sugiki 1995, Escalante 2006, Moura-da-Silva 2008, Baldo 2008]

pI:
- 4.5; Bothrops jararaca [Laing 2004, Laing 2005]

pH stability:
- 4 (inactivation below); Bothrops jararaca [Assakura 1986]
- 6-9 (stable); Bothrops jararaca [Assakura 1986]

Thermal stability:
- 60 °C (complete loss of proteolytic and hemorrhagic activity); Bothrops jararaca [Assakura 1986]

Crystal structure:
- vapour-diffusion technique, space group P2(1)2(1)2(1), unit-cell parameters a : 73.7 A, b : 100.3 A, c : 133.4 A; Bothrops jararaca [Souza 2001]

Cloning:
- expressed in Escherichia coli strain BL21(DE3); Bothrops jararaca [Garcia 2004]

Purification:
- affinity column chromatography; Bothrops jararaca [Costa 2004]
- Hi Trap phenyl Sepharose column chromatography and Mono-Q column chromatography; Bothrops jararaca [Ferreira 2018]
- native enzyme from venom; Bothrops jararaca [Baldo 2008]
- nickel affinity chromatography; Bothrops jararaca [Garcia 2004]
- phenyl Superose column chromatography and Mono-Q column chromatography; Bothrops jararaca [Klein 2011]
- synthetic peptides designed based on the sequence of the cysteine-rich domain of jararhagin are purified to homogeneity by gel filtration; Bothrops jararaca [Pinto 2007]

Renaturation:
- refolding after treatment with 6 M urea; Bothrops jararaca [Garcia 2004]

Application:
- medicine (appropriate jararhagin concentration can have apoptotic and suppressant effects on SK-Mel-28 cells and can be used to develop potential anti-cancer drugs); Bothrops jararaca [Klein 2011]
- medicine (useful tool for studying the molecular basis of collagen-induced cellular activities in human skin fibroblasts for comparison and contrast with other cell types); Bothrops jararaca [Zigrino 2002]

Names used:
- snake venom metalloproteinases are members of the reprolysin family of metalloproteinases; Bothrops jararaca [Serrano 2006]
- haemolytic factor-2; Bothrops jararaca [Laing 2004]
- hemorrhagic svMP; Bothrops jararaca [Garcia 2004]
- HF2; Bothrops jararaca [Laing 2004]
- HF2-proteinase; Bothrops jararaca [Laing 2004]
- Jar; Bothrops jararaca [Ferreira 2018]
- Jar-C; Bothrops jararaca [Ferreira 2018]
- jararafibrase 1; Bothrops jararaca [Laing 2004]
- jararhagin; Bothrops jararaca [Lambert 2008, Costa 2008]
- jararhagin-c; Bothrops jararaca [Ferreira 2018]
- jararhagin-c (consists of the disintegrin-like and cysteine-rich domains of jararhagin only); Bothrops jararaca [Laing 2005]
- jararhagin-c (lacking the catalytic domain of enzymatically active jararhagin); Bothrops jararaca [Clissa 2006]
- JF1; Bothrops jararaca [Laing 2004]
- JG; Bothrops jararaca [Costa 2004]
- PIII snake venom metalloprotease; Bothrops jararaca [Schattner 2005]
- PIII snake venom metalloproteinase; Bothrops jararaca [Pereira 2006]
- PIII SVMP; Bothrops jararaca [Gallagher 2005, Schattner 2005, Pereira 2006]
- rCDJARA (catalytic domain of jararhagin); Bothrops jararaca [Garcia 2004]
- snake venom metalloproteinase; Bothrops jararaca [Tanjoni 2005, Gallagher 2005]
- snake venom metalloproteinase-disintegrin; Bothrops jararaca [Costa 2004]
- soluble haemorrhagic snake venom metalloproteinase; Bothrops jararaca [Laing 2005]
- SVMP; Bothrops jararaca [Tanjoni 2005, Gallagher 2005, Laing 2005, Pereira 2006]

References:
[Mandelbaum 1976] Mandelbaum, F.R.; Reichl, A.P.; Assakura, M.T. Some physical and biochemical characteristics of HF2, one of the hemorrhagic factors in the venom of Bothrops jararaca (1976), Anim. Plant Microb. Toxins (Proc. Int. Symp. ,4th, Meeting Date 1974) (Ohsaka, A. , Hayashi, K. , Sawai, Y. , eds. ) Plenum Press, N. Y., 1, 111-121.
[Assakura 1986] Assakura, A.T.; Reichl, A.P.; Mandelbaum, F.R. Comparison of immunological, biochemical and biophysical properties of three hemorrhagic factors isolated from the venom of Bothrops jararaca (jararaca) (1986), Toxicon, 24, 943-946.
[Paine 1992] Paine, M.J.I.; Desmond, H.P.; Theakston, R.D.G.; Crampton, J.M. Purification, cloning, and molecular characterization of a high molecular weight hemorrhagic metalloprotease, jararhagin, from Bothrops jararaca venom. Insights into the disintegrin gene family (1992), J. Biol. Chem., 267, 22869-22876.
[Sugiki 1995] Sugiki, M.; Maruyama, M.; Yoshida, E.; Mihara, H.; Kamiguti, A.S.; Theakston, R.D.G. Enhancement of plasma fibrinolysis in vitro by jararhagin, the main haemorrhagic metalloproteinase in Bothrops jararaca venom (1995), Toxicon, 33, 1605-1617.
[Maruyama 1992] Maruyama, M.; Sugiki, M.; Yoshida, E.; Mihara, H.; Nakajima, N. Purification and characterization of two fibrinolytic enzymes from Bothrops jararaca (jararaca) venom (1992), Toxicon, 30, 853-864.
[Kamiguti 1994] Kamiguti, A.S.; Desmond, H.P.; Theakston, R.D.G.; Hay, C.R.M.; Zuzel, M. Ineffectiveness of the inhibition of the main haemorrhagic metalloproteinase from Bothrops jararaca venom by its only plasma inhibitor, alpha 2-macroglobulin (1994), Biochim. Biophys. Acta, 1200, 307-314.
[Souza 2001] Souza, D.H.; Selistre-de-Araujo, H.S.; Moura-da-Silva, A.M.; Della-Casa, M.S.; Oliva, G.; Garratt, R.C. Crystallization and preliminary X-ray analysis of jararhagin, a metalloproteinase/disintegrin from Bothrops jararaca snake venom (2001), Acta Crystallogr. Sect. D, 57, 1135-1137.
[Zigrino 2002] Zigrino, P.; Kamiguti, A.S.; Eble, J.; Drescher, C.; Nischt, R.; Fox, J.W.; Mauch, C. The reprolysin jararhagin, a snake venom metalloproteinase, functions as a fibrillar collagen agonist involved in fibroblast cell adhesion and signaling (2002), J. Biol. Chem., 277, 40528-40535.
[Tanjoni 2005] Tanjoni, I.; Weinlich, R.; Della-Casa, M.S.; Clissa, P.B.; Saldanha-Gama, R.F.; de Freitas, M.S.; Barja-Fidalgo, C.; Amarante-Mendes, G.P.; Moura-da-Silva, A.M. Jararhagin, a snake venom metalloproteinase, induces a specialized form of apoptosis (anoikis) selective to endothelial cells (2005), Apoptosis, 10, 851-861.
[Gallagher 2005] Gallagher, P.; Bao, Y.; Serrano, S.M.; Laing, G.D.; Theakston, R.D.; Gutierrez, J.M.; Escalante, T.; Zigrino, P.; Moura-da-Silva, A.M.; Nischt, R.; Mauch, C.; Moskaluk, C.; Fox, J.W. Role of the snake venom toxin jararhagin in proinflammatory pathogenesis: in vitro and in vivo gene expression analysis of the effects of the toxin (2005), Arch. Biochem. Biophys., 441, 1-15.
[Schattner 2005] Schattner, M.; Fritzen, M.; Ventura, J.d.e.S.; de Albuquerque Modesto, J.C.; Pozner, R.G.; Moura-da-Silva, A.M.; Chudzinski-Tavassi, A.M. The snake venom metalloproteases berythractivase and jararhagin activate endothelial cells (2005), Biol. Chem., 386, 369-374.
[Garcia 2004] Garcia, L.T.; Parreiras e Silva, L.T.; Ramos, O.H.; Carmona, A.K.; Bersanetti, P.A.; Selistre-de-Araujo, H.S. The effect of post-translational modifications on the hemorrhagic activity of snake venom metalloproteinases (2004), Comp. Biochem. Physiol. C, 138, 23-32.
[Laing 2004] Laing, G.D.; Paine, M.J. Jararhagin (2004), Handbook of Proteolytic Enzymes (Barrett,A. J. ;Rawlings,N. D. ,Woessner), 1, 654-656.
[Costa 2004] Costa, E.P.; Santos, M.F. Jararhagin, a snake venom metalloproteinase-disintegrin, stimulates epithelial cell migration in an in vitro restitution model (2004), Toxicon, 44, 861-870.
[Laing 2005] Laing, G.D.; Moura-da-Silva, A.M. Jararhagin and its multiple effects on hemostasis (2005), Toxicon, 45, 987-996.
[Clissa 2006] Clissa, P.B.; Lopes-Ferreira, M.; Della-Casa, M.S.; Farsky, S.H.; Moura-da-Silva, A.M. Importance of jararhagin disintegrin-like and cysteine-rich domains in the early events of local inflammatory response (2006), Toxicon, 47, 591-596.
[Pereira 2006] Pereira, A.L.; Fritzen, M.; Faria, F.; da Motta, G.; Chudzinski-Tavassi, A.M. Releasing or expression modulating mediator involved in hemostasis by Berythractivase and Jararhagin (SVMPs) (2006), Toxicon, 47, 788-796.
[Escalante 2006] Escalante, T.; Shannon, J.; Moura-da-Silva, A.M.; Gutierrez, J.M.; Fox, J.W. Novel insights into capillary vessel basement membrane damage by snake venom hemorrhagic metalloproteinases: a biochemical and immunohistochemical study (2006), Arch. Biochem. Biophys., 455, 144-153.
[Pinto 2007] Pinto, A.F.; Terra, R.M.; Guimaraes, J.A.; Fox, J.W. Mapping von Willebrand factor A domain binding sites on a snake venom metalloproteinase cysteine-rich domain (2007), Arch. Biochem. Biophys., 457, 41-46.
[Moura-da-Silva 2008] Moura-da-Silva, A.M.; Ramos, O.H.; Baldo, C.; Niland, S.; Hansen, U.; Ventura, J.S.; Furlan, S.; Butera, D.; Della-Casa, M.S.; Tanjoni, I.; Clissa, P.B.; Fernandes, I.; Chudzinski-Tavassi, A.M.; Eble, J.A. Collagen binding is a key factor for the hemorrhagic activity of snake venom metalloproteinases (2008), Biochimie, 90, 484-492.
[Serrano 2007] Serrano, S.M.; Wang, D.; Shannon, J.D.; Pinto, A.F.; Polanowska-Grabowska, R.K.; Fox, J.W. Interaction of the cysteine-rich domain of snake venom metalloproteinases with the A1 domain of von Willebrand factor promotes site-specific proteolysis of von Willebrand factor and inhibition of von Willebrand factor-mediated platelet aggregation (2007), FEBS J., 274, 3611-3621.
[Serrano 2006] Serrano, S.M.; Kim, J.; Wang, D.; Dragulev, B.; Shannon, J.D.; Mann, H.H.; Veit, G.; Wagener, R.; Koch, M.; Fox, J.W. The cysteine-rich domain of snake venom metalloproteinases is a ligand for von Willebrand factor A domains: role in substrate targeting (2006), J. Biol. Chem., 281, 39746-39756.
[Francisco 2006] Francisco, G.; Zara, F.J.; Maria, D.A.; Cruz-Neto, A.P. Toxin jararhagin in low doses induces interstitial edema and increases the metabolic rate and red blood cells in mice (2006), Toxicon, 48, 1060-1067.
[Baldo 2008] Baldo, C.; Tanjoni, I.; Leon, I.R.; Batista, I.F.; Della-Casa, M.S.; Clissa, P.B.; Weinlich, R.; Lopes-Ferreira, M.; Lebrun, I.; Amarante-Mendes, G.P.; Rodrigues, V.M.; Perales, J.; Valente, R.H.; Moura-da-Silva, A.M. BnP1, a novel P-I metalloproteinase from Bothrops neuwiedi venom: biological effects benchmarking relatively to jararhagin, a P-III SVMP (2008), Toxicon, 51, 54-65.
[Lambert 2008] Lambert, L.J.; Bobkov, A.A.; Smith, J.W.; Marassi, F.M. Competitive interactions of collagen and a jararhagin-derived disintegrin peptide with the integrin alpha2-I domain (2008), J. Biol. Chem., 283, 16665-16672.
[Costa 2008] Costa, E.P.; Del Debbio, C.B.; Cintra, L.C.; da Fontoura Costa, L.; Hamassaki, D.E.; Santos, M.F. Jararhagin, a snake venom metalloprotease-disintegrin, activates the Rac1 GTPase and stimulates neurite outgrowth in neuroblastoma cells (2008), Toxicon, 52, 380-384.
[Tanjoni 2010] Tanjoni, I.; Evangelista, K.; Della-Casa, M.S.; Butera, D.; Magalhaes, G.S.; Baldo, C.; Clissa, P.B.; Fernandes, I.; Eble, J.; Moura-da-Silva, A.M. Different regions of the class P-III snake venom metalloproteinase jararhagin are involved in binding to alpha2beta1 integrin and collagen (2010), Toxicon, 55, 1093-1099.
[Baldo 2010] Baldo, C.; Jamora, C.; Yamanouye, N.; Zorn, T.M.; Moura-da-Silva, A.M. Mechanisms of vascular damage by hemorrhagic snake venom metalloproteinases: tissue distribution and in situ hydrolysis (2010), PLoS Negl. Trop. Dis., 4, e727.
[Klein 2011] Klein, A.; Capitanio, J.S.; Maria, D.A.; Ruiz, I.R. Gene expression in SK-Mel-28 human melanoma cells treated with the snake venom jararhagin (2011), Toxicon, 57, 1-8.
[Ferreira 2018] Ferreira, B.A.; Deconte, S.R.; de Moura, F.B.R.; Tomiosso, T.C.; Clissa, P.B.; Andrade, S.P.; Araujo, F.A. Inflammation, angiogenesis and fibrogenesis are differentially modulated by distinct domains of the snake venom metalloproteinase jararhagin (2018), Int. J. Biol. Macromol., 119, 1179-1187 .
[Baldo 2015] Baldo, C.; Lopes, D.S.; Faquim-Mauro, E.L.; Jacysyn, J.F.; Niland, S.; Eble, J.A.; Clissa, P.B.; Moura-da-Silva, A.M. Jararhagin disruption of endothelial cell anchorage is enhanced in collagen enriched matrices (2015), Toxicon, 108, 240-248 .